# Phenanthrene-4-carboxylate
KEGG compound C18253
Also called: 4-Phenanthroic acid

Properties
* Formula: C15H10O2
* Exact mass: 222.0681
* Mol weight: 222.24

Reactions
* Phenanthrene-4,5-dicarboxylate <=> Phenanthrene-4-carboxylate + CO2 (R09164, EC 4.1.1.-)
* Phenanthrene-4-carboxylate + Oxygen + NADH + H+ <=> cis-3,4-Phenanthrenedihydrodiol-4-carboxylate + NAD+ (R09165, EC 1.14.12.-)

Pathways
* Polycyclic aromatic hydrocarbon degradation (map00624)
* Microbial metabolism in diverse environments (map01120)

Cross-references
* CAS: 42156-92-3
* PubChem: 103061435
* ChEBI: 81604
